Reaction: S-adenosyl-L-homocysteine (MNXM1102167) + 7-O-methylvitexin 2''-O-alpha-L-rhamnoside (MNXM1370369) + H(+) (MNXM1) = S-adenosyl-L-methionine (MNXM1363767) + vitexin 2''-O-alpha-L-rhamnoside (MNXM726907)
Mass and charge balanced.

The same reaction in each source database:
- KEGG: Vitexin 2''-O-beta-L-rhamnoside + S-Adenosyl-L-methionine <=> Isoswertisin 2''-rhamnoside + S-Adenosyl-L-homocysteine

Names: S-adenosyl-L-methionine:vitexin-2''-O-beta-L-rhamnoside 7-O-methyltransferase; vitexin 2''-O-rhamnoside 7-O-methyltransferase
EC numbers: 2.1.1.153 (vitexin 2''-O-rhamnoside 7-O-methyltransferase)
Source identifiers: KEGG R06824
MetaNetX MNXR197977
